A KEGG ortholog group

Pathways:
MAPK signaling pathway - plant (map04016)
Plant hormone signal transduction (map04075)
Plant-pathogen interaction (map04626)

Functional classification:
KEGG Orthology (KO) > Brite Hierarchies > Protein families: metabolism > Protein kinases
Enzymes > 2. Transferases > 2.7  Transferring phosphorus-containing groups > 2.7.10  Protein-tyrosine kinases > 2.7.10.1  receptor protein-tyrosine kinase
Enzymes > 2. Transferases > 2.7  Transferring phosphorus-containing groups > 2.7.11  Protein-serine/threonine kinases > 2.7.11.1  non-specific serine/threonine protein kinase
Protein kinases > Serine/threonine kinases: TKL group > IRAK family

Name of this ortholog: brassinosteroid insensitive 1-associated receptor kinase 1
KEGG ortholog K13416
Symbol: BAK1
EC: 2.7.10.1, 2.7.11.1

Genes in model organisms:
Arabidopsis thaliana (thale cress): BAK1

References:
Zipfel C. Pattern-recognition receptors in plant innate immunity. Curr Opin Immunol 20:10-6 (2008) doi:10.1016/j.coi.2007.11.003
Hecht V et al. The Arabidopsis SOMATIC EMBRYOGENESIS RECEPTOR KINASE 1 gene is expressed in developing ovules and embryos and enhances embryogenic competence in culture. Plant Physiol 127:803-16 (2001) doi:10.1104/pp.010324
Li J et al. BAK1, an Arabidopsis LRR receptor-like protein kinase, interacts with BRI1 and modulates brassinosteroid signaling. Cell 110:213-22 (2002) doi:10.1016/S0092-8674(02)00812-7
